EC 2.7.8.M1 (BRENDA)
MetaCyc pathways: poly(3-O-beta-D-glucopyranosyl-N-acetylgalactosamine 1-phosphate) wall teichoic acid biosynthesis; poly(glycerol phosphate) wall teichoic acid biosynthesis; poly(ribitol phosphate) wall teichoic acid biosynthesis I (B. subtilis); poly(ribitol phosphate) wall teichoic acid biosynthesis II (S. aureus); teichuronic acid biosynthesis (B. subtilis 168); type IV lipoteichoic acid biosynthesis (S. pneumoniae)